SARS-CoV-2 NSP9 complex
Organism: Severe acute respiratory syndrome coronavirus 2
Complex Portal accession: CPX-5687
Assembly: Homodimer

RNA binding complex of the SARS-CoV-2 coronavirus. It has been speculated that nsp9 dimers bind to single-stranded nascent and template strands as they emerge from the channel of the nsp7-nsp8 primase complex (CPX-5690) at a time when stable secondary structures have not yet formed, protecting ssRNAs from ribonucleolytic cleavage.

Gene Ontology: single-stranded RNA binding (GO:0003727); viral RNA genome replication (GO:0039694)

Components:
1. rep processed chain (Replicase polyprotein 1ab, UniProt P0DTD1-PRO_0000449627), 2 copies

Disease: Severe acute respiratory syndrome (SARS) [EFO:0000694]: A viral respiratory infection caused by the SARS coronavirus. It is transmitted through close person-to-person contact. It is manifested with high fever, headache, dry cough and myalgias. It may progress to pneumonia and cause death.
Reactome: R-COV-9694286
PDB structures: 6w9q, 6wc1, 6w4b, 6wxd, 7bwq, 7kri
Evidence: physical interaction evidence used in manual assertion (ECO:0000353); intact:EBI-25634471
References: PMID 32592996, PMID 32015508, PMID 31987001, PMID 14962394